# Sulfamazone (INN)
KEGG drug D07241

Properties
Formula: C23H24N6O7S2
Exact mass: 560.1148
Mol weight: 560.61

Efficacy
Antibacterial, Antipyretic

Targets
dihydropteroate synthase

Interactions
Drug interaction

Class
Antibacterial
DG01787  Sulfonamide antibacterial
DG01786  Long-acting sulfonamide

Classification
Anatomical Therapeutic Chemical (ATC) classification > J ANTIINFECTIVES FOR SYSTEMIC USE > J01 ANTIBACTERIALS FOR SYSTEMIC USE > J01E SULFONAMIDES AND TRIMETHOPRIM > J01ED Long-acting sulfonamides > J01ED09 Sulfamazone
Drug groups > Antibacterial > DG01787  Sulfonamide antibacterial > DG01786  Long-acting sulfonamide
Antimicrobials > Antibacterials > Folic acid biosynthesis inhibitor > Long-acting sulfonamide

Comment
ATC code: J01ED09

Cross-references
CAS: 65761-24-2
PubChem: 51091579
LigandBox: D07241
NIKKAJI: J20.455B
